A compound

Properties
Formula: C28H50NO7PR

Reactions
this compound + 1-Alkyl-2-lyso-sn-glycero-3-phosphoethanolamine <=> 1-Alkyl-2-arachidonyl-sn-glycero-3-phosphoethanolamine + 1-Organyl-2-lyso-sn-glycero-3-phosphocholine (R04720, EC 2.3.1.147)

Classification
Lipids > GP  Glycerophospholipids > GP01 Glycerophosphocholines > GP0102 1-alkyl,2-acylglycerophosphocholines

This compound is 1-Alkyl-2-arachidonyl-sn-glycero-3-phosphocholine.
KEGG compound C05208
Also called: 1-Organyl-2-arachidonyl-sn-glycero-3-phosphocholine

Comment
Generic compound in reaction hierarchy

Cross-references
PubChem: 7613
ChEBI: 28894
